Kinetic measurements of one enzymatic reaction
Drosophila melanogaster: Acyltransferases (EC 2.3.1), Naa80 (Q59DX8). Source: Structural determinants and cellular environment define processed actin as the sole substrate of the N-terminal acetyltransferase NAA80 (PMID 29581307).
  forward direction; recombinant; 37 °C; kcat 0.01 ± 0.0005 s^-1, concentration(Glu-Glu-Glu-Ile-peptide) 0.000125 to 0.002 M, concentration(unknown compound) 2e-06 M, concentration(Acetyl-CoA) 0.0003 M, Km(Glu-Glu-Glu-Ile-peptide) 0.0006 ± 8e-05 M, kcat/Km(Glu-Glu-Glu-Ile-peptide) 16.67 ± 2.333 M^-1 s^-1

Reaction: Acetyl-CoA + Glu-Glu-Glu-Ile-peptide <-> H+ + Coenzyme A + N-Acetyl-Glu-Glu-Glu-Ile-peptide (SABIO-RK)